Pathway figure: Immunoglobulin A Mucosal Immunity and Altered Respiratory Epithelium in Cystic Fibrosis
Paper: Immunoglobulin A Mucosal Immunity and Altered Respiratory Epithelium in Cystic Fibrosis. Sophie Gohy, et al. Cells. 2021 Dec;10(12):3603. PMC8700636, F2
Automatic matches of the figure's words to Homo sapiens gene names (unchecked): CFTR, ITK, SLC22A3, CD79A, PIGR, IL17A, IL17F

Caption: Model of epithelial alterations and IgA regulation in CF lung (adapted from []). Increased EMT parameters and de-differentiation of the respiratory epithelium are observed in CF (increased goblet and transitional cells and decreased ciliated cells). After ER stress and UPR activation, SC and S-IgA secretion is downregulated. Pa infection modulates this pathway (orange arrows). Pa drives host IL-17 response that stimulates PIGR expression and further increases ER stress and UPR activation. CF, cystic fibrosis; ER, endoplasmic reticulum; UPR, unfolded protein response; EMT, epithelial to mesenchymal transition; pIgR, polymeric immunoglobulin receptor; SC, secretory component; d-IgA, dimeric immunoglobulin; S-IgA, secretory immunoglobulin; Th, T-helper; Pa, Pseudomonas aeruginosa; prog, programming.
